Reaction: nitrite + H2O = nitrate + 2 e(-)
Not balanced or not checked.
Compounds:
- nitrite (MNXM107; chebi:16301), NO2, charge -1, SMILES O=N[O-]
- H2O (WATER; mnx:WATER), H2O, charge 0, SMILES [H]O[H]
- nitrate (MNXM732398; chebi:17632), NO3, charge -1, SMILES O=[N+]([O-])[O-]
- e(-) (MNXM861; chebi:10545)

The same reaction in each source database:
- MetaCyc: nitrate + 2 H+ + 2 E- => nitrite + H2O
- ModelSEED: 3 H+ + Nitrate + 2 e- = H2O + Nitrite

Names: RXN0-6370.c

Source identifiers: MetaCyc RXN0-5242, ModelSEED rxn26151
MetaNetX MNXR151356
